Reactions and enzymes of one metabolic pathway
1. 3-epi-6-deoxocathasterone + [reduced NADPH-hemoprotein reductase] + O2 = 6-deoxotyphasterol + [oxidized NADPH-hemoprotein reductase] + H2O
   enzyme: 22alpha-hydroxysteroid 23-monooxygenase (EC 1.14.14.147) [Arabidopsis thaliana CYP90C1, CYP90D1]
   note: natural substrates, generic, protein
   ids: KEGG R07792; BRENDA BR49134
2. (22S,24R)-22-hydroxy-5alpha-ergostan-3-one + [reduced NADPH-hemoprotein reductase] + O2 = 3-dehydro-6-deoxoteasterone + [oxidized NADPH-hemoprotein reductase] + H2O
   enzyme: 22alpha-hydroxysteroid 23-monooxygenase (EC 1.14.14.147) [Arabidopsis thaliana CYP90C1, CYP90D1]
   note: natural substrates, generic, protein
   ids: KEGG R07791; BRENDA BR49135
3. (22S)-22-hydroxycampesterol + [reduced NADPH-hemoprotein reductase] + O2 = (22S)-22-hydroxycampest-4-en-3-one + [oxidized NADPH-hemoprotein reductase] + 2 H2O
   enzyme: 3beta,22alpha-dihydroxysteroid 3-dehydrogenase (EC 1.14.19.79) [Arabidopsis thaliana CYP90A1]
   note: natural substrates, generic, protein
   ids: KEGG R07446; BRENDA BR53419
4. (22S)-22-hydroxycampest-4-en-3-one + [reduced NADPH-hemoprotein reductase] + O2 = (22R,23R)-22,23-dihydroxycampest-4-en-3-one + [oxidized NADPH-hemoprotein reductase] + H2O
   enzyme: 22alpha-hydroxysteroid 23-monooxygenase (EC 1.14.14.147) [Arabidopsis thaliana CYP90C1, CYP90D1]
   note: natural substrates, generic, protein
   ids: KEGG R07787; BRENDA BS399135
5. (22S)-22-hydroxycampesterol + [reduced NADPH-hemoprotein reductase] + O2 = (22R,23R)-22,23-dihydroxycampesterol + [oxidized NADPH-hemoprotein reductase] + H2O
   enzyme: 22alpha-hydroxysteroid 23-monooxygenase (EC 1.14.14.147) [Arabidopsis thaliana CYP90C1, CYP90D1]
   note: natural substrates, generic, protein
   ids: KEGG R07786; BRENDA BS399136
6. 6-deoxoteasterone + O2 + [reduced NADPH-hemoprotein reductase] = teasterone + H2O + [oxidized NADPH-hemoprotein reductase]
   enzyme: brassinosteroid 6-oxygenase (EC 1.14.14.179) [Arabidopsis thaliana CYP85A1, CYP85A2]
   note: possibly two-step reaction (similar to R10669, R07450+R07451); natural substrates, generic, protein
   ids: KEGG R07455; BRENDA BS461491
7. 6-deoxotyphasterol + O2 + [reduced NADPH-hemoprotein reductase] = typhasterol + H2O + [oxidized NADPH-hemoprotein reductase]
   enzyme: brassinosteroid 6-oxygenase (EC 1.14.14.179) [Arabidopsis thaliana CYP85A1, CYP85A2]
   note: possibly two-step reaction (similar to R10669, R07450+R07451); natural substrates, generic, protein
   ids: KEGG R07458; BRENDA BS461492
8. 3-dehydro-6-deoxoteasterone + O2 + [reduced NADPH-hemoprotein reductase] = 3-dehydroteasterone + H2O + [oxidized NADPH-hemoprotein reductase]
   enzyme: brassinosteroid 6-oxygenase (EC 1.14.14.179) [Arabidopsis thaliana CYP85A1, CYP85A2]
   note: possibly two-step reaction (similar to R10669, R07450+R07451); natural substrates, generic, protein
   ids: KEGG R07457; BRENDA BS462028
9. campestanol + [reduced NADPH-hemoprotein reductase] + O2 = 6-deoxocathasterone + [oxidized NADPH-hemoprotein reductase] + H2O
   enzyme: steroid 22S-hydroxylase (EC 1.14.14.178) [Arabidopsis thaliana CYP90B1]
   note: natural substrates, generic, protein
   ids: KEGG R07454; BRENDA BS462329
10. campesterol + [reduced NADPH-hemoprotein reductase] + O2 = (22S)-22-hydroxycampesterol + [oxidized NADPH-hemoprotein reductase] + H2O
   enzyme: steroid 22S-hydroxylase (EC 1.14.14.178) [Arabidopsis thaliana CYP90B1]
   note: natural substrates, generic, protein
   ids: KEGG R07445; BRENDA BS462331
11. castasterone + O2 + [reduced NADPH-hemoprotein reductase] = brassinolide + 2 H2O + [oxidized NADPH-hemoprotein reductase]
   enzyme: brassinolide synthase (EC 1.14.14.180) [Arabidopsis thaliana CYP85A2]
   note: natural substrates, generic, protein
   ids: KEGG R07471; BRENDA BS462335
12. Campesterol <=> Campest-4-en-3beta-ol
   enzyme: no enzyme assigned; steroid DELTA-isomerase (EC 5.3.3.1) [Homo sapiens HSD3B1, HSD3B2; Mus musculus Hsd3b1, Hsd3b2, Hsd3b3, Hsd3b6]
   note: enzyme not yet characterized; Putative reaction |CITS: [10398719]|.; natural substrates
   ids: KEGG R07427; MetaCyc RXN-709
13. campestenone + NADPH = 5alpha-campestan-3-one + NADP+
   enzyme: 3-oxo-5alpha-steroid 4-dehydrogenase (NADP+) (EC 1.3.1.22) [Homo sapiens SRD5A1, SRD5A2, SRD5A3; Mus musculus Srd5a1, Srd5a2, Srd5a3; Arabidopsis thaliana DET2]
   note: natural substrates
   ids: KEGG R07429; MetaCyc RXN-711; SABIO-RK 15849; BRENDA BS388290
14. Campestanol + Oxygen + Reduced acceptor <=> 6alpha-Hydroxycampestanol + H2O + Acceptor
   enzyme:  (EC 1.14.99); no enzyme assigned
   note: Physiologia Plantarum 126:539-548,2006; natural substrates, generic
   ids: KEGG R07467; MetaCyc RXN-713
15. 6-Oxocampestanol + Oxygen + NADPH <=> Cathasterone + NADP+ + H2O
   enzyme:  (EC 1.14.13)
   note: natural substrates
   ids: KEGG R07430
16. Cathasterone + Oxygen + Reduced acceptor <=> Teasterone + H2O + Acceptor
   enzyme:  (EC 1.14)
   note: natural substrates, generic
   ids: KEGG R07431
17. 6-Deoxocathasterone + Oxygen <=> 6-Deoxoteasterone + H2O
   enzyme:  (EC 1.14)
   note: natural substrates
   ids: KEGG R07448
18. 6-Deoxocastasterone + Oxygen + [Reduced NADPH---hemoprotein reductase] <=> 6alpha-Hydroxycastasterone + H2O + [Oxidized NADPH---hemoprotein reductase]
   enzyme: brassinosteroid 6-oxygenase (EC 1.14.14.179) [Arabidopsis thaliana CYP85A1, CYP85A2]
   note: the first step of two-step reaction (see R10669, R07450+R07451)   subsequently R07451; natural substrates, generic, protein
   ids: KEGG R07450
19. 6alpha-Hydroxycastasterone + Oxygen + [Reduced NADPH---hemoprotein reductase] <=> Castasterone + 2 H2O + [Oxidized NADPH---hemoprotein reductase]
   enzyme: brassinosteroid 6-oxygenase (EC 1.14.14.179) [Arabidopsis thaliana CYP85A1, CYP85A2]
   note: the second step of two-step reaction (see R10669, R07450+R07451)   following after R07450; natural substrates, generic, protein
   ids: KEGG R07451
20. Campest-4-en-3-one + Oxygen + [Reduced NADPH---hemoprotein reductase] <=> (22S)-22-Hydroxycampest-4-en-3-one + [Oxidized NADPH---hemoprotein reductase] + H2O
   enzyme: steroid 22S-hydroxylase (EC 1.14.14.178) [Arabidopsis thaliana CYP90B1]
   note: natural substrates, generic, protein
   ids: KEGG R07452
21. 5alpha-Campestan-3-one + Oxygen + [Reduced NADPH---hemoprotein reductase] <=> 22alpha-Hydroxy-5alpha-campestan-3-one + [Oxidized NADPH---hemoprotein reductase] + H2O
   enzyme: steroid 22S-hydroxylase (EC 1.14.14.178) [Arabidopsis thaliana CYP90B1]
   note: natural substrates, generic, protein
   ids: KEGG R07453
22. Typhasterol + NADPH + H+ + Oxygen <=> Castasterone + NADP+ + H2O
   enzyme:  (EC 1.14)
   note: natural substrates
   ids: KEGG R07470
23. 6-Deoxotyphasterol + NADPH + H+ + Oxygen <=> 6-Deoxocastasterone + NADP+ + H2O
   enzyme:  (EC 1.14)
   note: natural substrates
   ids: KEGG R07474
24. Teasterone + [Reduced NADPH---hemoprotein reductase] + Oxygen <=> 7-Oxateasterone + [Oxidized NADPH---hemoprotein reductase] + 2 H2O
   enzyme: brassinolide synthase (EC 1.14.14.180) [Arabidopsis thaliana CYP85A2]
   note: natural substrates, generic, protein
   ids: KEGG R08840
25. Typhasterol + [Reduced NADPH---hemoprotein reductase] + Oxygen <=> 7-Oxatyphasterol + [Oxidized NADPH---hemoprotein reductase] + 2 H2O
   enzyme: brassinolide synthase (EC 1.14.14.180) [Arabidopsis thaliana CYP85A2]
   note: natural substrates, generic, protein
   ids: KEGG R08841
26. 3-Dehydro-6-deoxoteasterone <=> 6-Deoxotyphasterol
   enzyme: no enzyme assigned
   note: natural substrates
   ids: KEGG R07473
27. (22S)-22-Hydroxycampest-4-en-3-one + NADPH + H+ <=> 22alpha-Hydroxy-5alpha-campestan-3-one + NADP+
   enzyme: 3-oxo-5alpha-steroid 4-dehydrogenase (NADP+) (EC 1.3.1.22) [Homo sapiens SRD5A1, SRD5A2, SRD5A3; Mus musculus Srd5a1, Srd5a2, Srd5a3; Arabidopsis thaliana DET2]
   note: natural substrates
   ids: KEGG R07447; MetaCyc RXN-4229
28. (22R,23R)-22,23-Dihydroxycampesterol <=> (22R,23R)-22,23-Dihydroxy-campest-4-en-3-one
   enzyme: no enzyme assigned
   note: unclear reaction; natural substrates
   ids: KEGG R07789
29. Teasterone <=> 3-Dehydroteasterone
   enzyme:  (EC 1.14)
   note: natural substrates
   ids: KEGG R07444
30. 3-Dehydroteasterone <=> Typhasterol
   enzyme: no enzyme assigned
   note: natural substrates
   ids: KEGG R07469
31. Campest-4-en-3beta-ol + NAD+ <=> Campest-4-en-3-one + NADH + H+
   enzyme: no enzyme assigned; 3alpha-hydroxysteroid 3-dehydrogenase (EC 1.1.1.357) [Homo sapiens AKR1C1, AKR1C2, AKR1C3, AKR1C4]
   note: enzyme not yet characterized; Putative reaction |CITS: [10398719]|.; natural substrates
   ids: KEGG R07428; MetaCyc RXN-710
32. 5alpha-Campestan-3-one <=> Campestanol
   enzyme: no enzyme assigned
   note: Physiologia Plantarum 126:539-548 (2006)   incomplete reaction; natural substrates
   ids: KEGG R07466
33. 6alpha-Hydroxycampestanol <=> 6-Oxocampestanol
   enzyme: no enzyme assigned
   note: Physiologia Plantarum 126:539-548 (2006); natural substrates
   ids: KEGG R07468
34. 6-Deoxoteasterone <=> 3-Dehydro-6-deoxoteasterone
   enzyme:  (EC 1.14)
   note: natural substrates
   ids: KEGG R07449
35. 22alpha-Hydroxy-5alpha-campestan-3-one <=> 6-Deoxocathasterone
   enzyme: no enzyme assigned
   note: Physiologia Plantarum 126:539-548,2006; natural substrates
   ids: KEGG R07472
36. 22alpha-Hydroxy-5alpha-campestan-3-one <=> 3-epi-6-Deoxocathasterone
   enzyme: no enzyme assigned
   note: unclear reaction; natural substrates
   ids: KEGG R07788
37. 7-Oxateasterone <=> 7-Oxatyphasterol
   enzyme: no enzyme assigned
   note: unclear reaction; The reversible conversion between 7-oxateasterone and 7-oxatyphasterol was detected in Arabidopsis using the det2 mutant, where the endogenous levels of brassinosteroids were low. The det2 seedlings were fed with one substrate and the increase of the other substrate was detected by GC-MS.; natural substrates
   ids: KEGG R08842; MetaCyc RXN-11539
38. (22R,23R)-22,23-Dihydroxy-campest-4-en-3-one <=> 3-Dehydro-6-deoxoteasterone
   enzyme: no enzyme assigned
   note: unclear reaction; natural substrates
   ids: KEGG R07790
Gene names in square brackets are Swiss-Prot proteins with that EC number.

Pathway: Brassinosteroid biosynthesis (KEGG pathway; reactions matched in BKMS-react)